Operon: yedEF
Species: Escherichia coli K-12 MG1655
Database: RegulonDB 14.5
Location: 2008277-2009712, forward strand
Promoter sequences: the transcription start is the capital letter

Genes in order:
1. yedE (b1929): putative selenium transporter YedE
2. yedF (b1930): putative sulfurtransferase YedF

Transcription units:
- yedE, yedF. Weak evidence.
